# GDF signalling
Organism: Mus musculus
Source: CellChatDB v2

Ligand -> receptor pairs (+ joins subunits):
Gdf9 -> Acvr1b+Bmpr2 (secreted signaling; KEGG: mmu04350)
Gdf10 -> Acvr1b+Acvr2a (secreted signaling; KEGG: mmu04350)
Gdf11 -> Tgfbr1+Acvr2a (secreted signaling; KEGG: mmu04350)
Gdf11 -> Tgfbr1+Acvr2b (secreted signaling; KEGG: mmu04350)
Gdf11 -> Acvr1b+Acvr2b (secreted signaling; KEGG: mmu04350)
Gdf15 -> Tgfbr2 (secreted signaling; KEGG: mmu04350)

Ligand-side genes: Gdf10 (Growth/differentiation factor 10); Gdf11 (Growth/differentiation factor 11); Gdf15 (Growth/differentiation factor 15); Gdf9 (Growth/differentiation factor 9)
Receptor genes: Acvr1b (Activin receptor type-1B); Acvr2a (Activin receptor type-2A); Acvr2b (Activin receptor type-2B); Bmpr2 (Bone morphogenetic protein receptor type-2); Tgfbr1 (TGF-beta receptor type-1); Tgfbr2 (TGF-beta receptor type-2)